Organism: Homo sapiens
Source: CollecTRI2
Regulator class: DNA-binding transcription factor
Content: signed links from curated resources and from text mining of abstracts (ExTRI2); counts in brackets are statements of an increase or a decrease

Activated targets (4):
- SLC17A7 (solute carrier family 17 member 7): ExTRI2; PMID 24997765
- BCL11B (BCL11 transcription factor B): ExTRI2; PMID 18678899, 16284245
- TBR1 (T-box brain transcription factor 1): ExTRI2 (2 up, 0 down); PMID 16314561, 21228164
- SEMA5A (semaphorin 5A): GEREDB; PMID 16611727

Repressed targets (8):
- EN1 (engrailed homeobox 1): ExTRI2; PMID 21330470
- EZH2 (enhancer of zeste 2 polycomb repressive complex 2 subunit): ExTRI2 (0 up, 2 down); PMID 23677067
- FOXG1 (forkhead box G1): ExTRI2; PMID 21330470
- HES5 (hes family bHLH transcription factor 5): ExTRI2, Pavlidis2021 (1 up, 5 down); PMID 20431123, 24553946
- MDM2 (MDM2 proto-oncogene): ExTRI2, SIGNOR (0 up, 5 down); PMID 23677067
- NEUROG2 (neurogenin 2): ExTRI2 (1 up, 1 down); PMID 20431123
- SATB2 (SATB homeobox 2): ExTRI2; PMID 18678899
- SIX3 (SIX homeobox 3): ExTRI2; PMID 21330470

Targets with no sign in the literature, given a positive sign by the database's default rules (6):
- AUTS2 (activator of transcription and developmental regulator AUTS2): ExTRI2; PMID 23144223
- BHLHE22 (basic helix-loop-helix family member e22): ExTRI2; PMID 23144223
- EPHB1 (EPH receptor B1): ExTRI2; PMID 24997765
- PLXNA1 (plexin A1): ExTRI2; PMID 28751609
- POU4F2 (POU class 4 homeobox 2): ExTRI2; PMID 26861874
- TSHZ3 (teashirt zinc finger homeobox 3): ExTRI2; PMID 37745597

Regulator: FEZF2 (FEZ family zinc finger 2)
